MIR499A (Homo sapiens): relations recorded in Comparative Toxicogenomics Database

MIR499A is affected by 17beta-estradiol [PMID 31614463]; Arsenic [PMID 25304211]; benzo[a]pyrene [PMID 27901495]; paracetamol [PMID 27397436, 28545106].